Text mining of the figure suggests these Homo sapiens genes: STRA6, JAK2, SOCS3

Caption: Model of the RBP-ROH/STRA6/JAK/STAT pathway. Binding of RBP-ROH to the extracellular moiety of STRA6 triggers tyrosine phosphorylation within an SH2 domain-binding motif in the receptor's cytosolic domain. Phosphorylated STRA6 recruits and activates JAK2, which, in turn, phosphorylates STAT5. Activated STAT5 translocates to the nucleus to regulate the expression of target genes, including SOCS3, which inhibits insulin signaling, and PPARγ, which enhances lipid accumulation. The model of STRA6 (GeneID 64220RBP) was generated using software http://bp.nuap.nagoya-u.ac.jp/sosui. The 3D structure of holo-RBP (GenBank accession no. DAA14765.1) was solved as described in ref. .
Paper: Signaling by vitamin A and retinol-binding protein regulates gene expression to inhibit insulin responses. Daniel C. Berry, et al. Proc Natl Acad Sci U S A. 2011 Mar 15;108(11):4340-4345. PMC3060239, Fig. 5
Pathway figure: Model of the RBP-ROH/STRA6/JAK/STAT pathway
